# leucine-rich repeat-containing G protein-coupled receptor 6
KEGG ortholog K08399
Symbol: LGR6

[Pathways]
  Wnt signaling pathway (map04310)

[Functional classification]
  KEGG Orthology (KO) > Brite Hierarchies > Protein families: signaling and cellular processes > G protein-coupled receptors
  G protein-coupled receptors > Rhodopsin family > Others > R-spondin

[Genes in model organisms]
  Homo sapiens (human): LGR6
  Mus musculus (house mouse): Lgr6
  Drosophila melanogaster (fruit fly): rk
  Rattus norvegicus (rat): Lgr6
  Danio rerio (zebrafish): lgr6

[References]
  Hsu SY et al. The three subfamilies of leucine-rich repeat-containing G protein-coupled receptors (LGR): identification of LGR6 and LGR7 and the signaling mechanism for  LGR7. Mol Endocrinol 14:1257-71 (2000) doi:10.1210/mend.14.8.0510
